Target: DDX43
Organism: Homo sapiens
Identifier: Q9NXZ2
Protein name: Probable ATP-dependent RNA helicase DDX43

Regulation collected from pathway and interaction resources:
1. Small molecules without a cited paper, each acts on DDX43: 11707110 [CancerDrugsDB]
2. Binding partners, no direction known: APP [HINT, InnateDB; PMID 21244100, 21832049]

Intercellular roles and location: intracellular